Text mining of the figure suggests these Caenorhabditis elegans genes: egl-2, egl-36, exp-2, sup-9, egl-19, eat-16, egl-10, unc-103, goa-1, dgk-1, tpa-1, egl-8, unc-68, itr-1

Caption: The diagram shows the molecular components of the signaling pathways downstream of the muscarinic GPCRs in C. elegans. Alleles of genes encoding proteins in the pathway were tested for their effect on the Egl-d phenotype caused by treatment with BMS-192364. For the pathway members indicated by stars, certain alleles altered the response to treatment with BMS-192364. Specifically, resistance to the Egl-d phenotype was conferred by two gain-of-function alleles of egl-19 and one of egl-30, and by two loss-of-function alleles of eat-16 and one of goa-1.
Paper: Chemical Genetics Reveals an RGS/G-Protein Role in the Action of a Compound. Kevin Fitzgerald, et al. PLoS Genet. 2006 Apr;2(4):e57. PMC1440875, F5
Pathway figure: Chemical Genetics Reveals an RGS/G-Protein Role in the Action of a Compound
